Thiamine metabolism in Papiliotrema laurentii
Subsystem of papla-GEM, a genome-scale metabolic model of Papiliotrema laurentii. It holds 10 reactions and 8 genes.

1. adenylate kinase (r_0148), EC 2.7.4.3
   AMP + ATP → 2 ADP  (cytoplasm)
   Genes: PAPLA_01917 or PAPLA_02396 or PAPLA_02489

2. adenylate kinase (r_0149), EC 2.7.4.10
   AMP + ATP → 2 ADP  (mitochondrion)
   Genes: PAPLA_02396 or PAPLA_02489

3. adenylate kinase (GTP) (r_0150), EC 2.7.4.10
   AMP + GTP ⇌ ADP + GDP  (mitochondrion)
   Genes: PAPLA_02396 or PAPLA_02489

4. hydroxymethylpyrimidine kinase (ATP) (r_0561), EC 2.7.1.49, 2.7.4.7
   4-amino-5-hydroxymethyl-2-methylpyrimidine + ATP → 4-amino-2-methyl-5-phosphomethylpyrimidine + ADP + H+  (cytoplasm)
   Genes: PAPLA_04732

5. phosphomethylpyrimidine kinase (r_0903), EC 2.7.1.49, 2.7.4.7
   4-amino-2-methyl-5-phosphomethylpyrimidine + ATP → 4-amino-2-methyl-5-diphosphomethylpyrimidine + ADP  (cytoplasm)
   Genes: PAPLA_04732

6. thiamin diphosphatase (r_1032), EC 3.1.3.2
   2 H2O + TDP → H+ + 2 phosphate + thiamine  (extracellular)
   Genes: PAPLA_02832 or PAPLA_04156

7. thiamin phosphatase (r_1033), EC 3.1.3.2
   H2O + TMP → phosphate + thiamine  (extracellular)
   Genes: PAPLA_02832 or PAPLA_04156

8. thiamine diphosphokinase (r_1034), EC 2.7.6.2
   ATP + thiamine → AMP + H+ + TDP  (cytoplasm)
   Genes: PAPLA_01558

9. thiamine-diphosphate kinase (r_1035), EC 2.7.6.2
   ATP + TDP → ADP + thiamine(1+) triphosphate(4-)  (cytoplasm)
   Genes: PAPLA_01558

10. alkaline phosphatase (dihydroneopterin) (r_0188), EC 3.1.3.1, 3.1.3.54, 3.1.7.6
   7,8-dihydroneopterin 3'-triphosphate + 3 H2O → 7,8-dihydroneopterin + 2 H+ + 3 phosphate  (cytoplasm)
   Genes: PAPLA_05542